Organism: Rattus norvegicus
Source: PhosphoSitePlus regulatory sites

Modified sites with a known effect (4):
- S24 phosphorylation: HKTPRRDsSGGTKDG | function: intracellular localization | PMID 11171104
- S25 phosphorylation: KTPRRDSsGGTKDGD | function: intracellular localization | PMID 11171104
- S108 phosphorylation: SKLPLTRsQNNFVAI | domain AMPK1_CBM | function: enzymatic activity, inhibited | PMID 11171104
- S182 phosphorylation: DVSELSSsPPGPYHQ | function: intracellular localization | PMID 11171104

Protein: Prkab1 (protein kinase AMP-activated non-catalytic subunit beta 1)
Protein type: Autophagy; KINASE; Protein kinase, regulatory subunit
UniProt: P80386
